Stam (MGI:MGI:1329014)
Organism: Mus musculus
Type: Gene Ontology causal activity model

Annotated activities:
- Stam has protein binding; input Usp8 [PMID 10982817]